Relations of Homo sapiens PGLS in Recon X, through Pathway Commons
These relations were computed from reaction records, so a cited paper may support only one of the underlying steps.

PGLS catalyses a step that follows the step catalysed by G6PD [PMID 3932573, 4382012, 5666113, 8119488, 10518023, 10745013 and 2 more].
PGLS catalyses a step that precedes the step catalysed by PGD [PMID 3858849, 3932573, 3994686, 4382012, 8978909, 9920387 and 2 more].
PGLS controls consumption of 6-O-phosphonato-D-glucono-1,5-lactone(2-) [PMID 4382012, 10518023, 13575411].
PGLS controls production of 6-phosphonatooxy-D-gluconate [PMID 3932573, 4382012, 10518023, 13575411].